Pathway figure: Malfunctioning HGD enzyme (indicated with a red cross) in the tyrosine metabolic pathway (left) causes accumulation of HGA
Paper: Alkaptonuria: From Molecular Insights to a Dedicated Digital Platform. Maria Serena Milella, et al. Cells. 2024 Jun;13(12). PMC11201470, F1
Automatic matches of the figure's words to Homo sapiens gene names (unchecked): HPD, HGD, GSTZ1, FANCA, EPRS1

Caption: A malfunctioning HGD enzyme (indicated with a red cross) in the tyrosine metabolic pathway (left) causes accumulation of HGA. The drug nitisinone (NTBC) inhibits the upstream 4-HPPD enzyme, thereby blocking HGA production. In untreated AKU, excess HGA is released (mostly from the liver) into systemic circulation and delivered to target tissues, leading to ochronosis (i.e., deposition of a black, melanin-like pigment). Ochronosis affects several body compartments (right), with serious consequences especially for load-bearing articular joints, heart valves, and aortic vessels. Enzyme abbreviations: TA, tyrosine aminotransferase; 4-HPPD, 4-hydroxyphenylpyruvate dioxygenase; HGD, homogentisate 1,2-dioxygenase; MAAI, maleylacetoacetate isomerase; FAA, fumaryl acetoacetase. Created with BioRender.com (https://www.biorender.com/, accessed on 17 June 2024)
